Organism: Homo sapiens

Regulation collected from pathway and interaction resources:
COL3A1 (Collagen alpha-1(III) chain) activates [this gene product] [CellChatDB, CellPhoneDB, ICELLNET, SIGNOR; PMID 31462748, 21768377, 28968187, 22238662]
TGM2 (Protein-glutamine gamma-glutamyltransferase 2) activates [this gene product] [CellChatDB, CellPhoneDB, CellTalkDB, Cellinker, Fantom5, HPMR, ICELLNET, Ramilowski2015, Wang, connectomeDB2020, iTALK; PMID 31462748, 16757564, 28968187]
[this gene product] ([this gene product]) activates [this gene product] [SIGNOR; PMID 24949629]
GAST (Gastrin) acts on [this gene product] [CellChatDB, CellPhoneDB; PMID 31462748]
FOXP3 (Forkhead box protein P3) regulates transcription of [this gene product] [HTRIdb; PMID 20554955]
RFX1 (MHC class II regulatory factor RFX1) induces transcription of [this gene product] [ExTRI, HOCOMOCO, JASPAR, NTNU.Curated, ReMap, DoRothEA confidence C; PMID 24531968]
ZNF263 (Zinc finger protein 263) regulates transcription of [this gene product] [ENCODE-proximal, PAZAR, ReMap, DoRothEA confidence B; PMID 19887448]

Intercellular roles and location: adhesion, cell adhesion, cell surface, extracellular, intracellular, matrix adhesion, plasma membrane, plasma membrane transmembrane, receptor, secreted, transmembrane

Target: ADGRG1
Identifier: Q9Y653
Protein name: Adhesion G protein-coupled receptor G1